MNXR201463: 3-methylbut-3-en-1-yl diphosphate phosphohydrolase

Reaction: isopentenyl phosphate + H(+) + phosphate = isopentenyl diphosphate + H2O
Mass and charge balanced.
EC numbers: 3.6.1.76 (prenyl-diphosphate phosphatase)

The same reaction in each source database:
- KEGG R13127 (3-methylbut-3-en-1-yl diphosphate phosphohydrolase): Isopentenyl diphosphate + H2O <=> Isopentenyl phosphate + Orthophosphate
- MetaCyc RXN-22772: 3-methylbut-3-en-1-yl diphosphate + H2O => 3-methylbut-3-en-1-yl phosphate + phosphate + H+
- Rhea 70503: isopentenyl diphosphate + H2O = isopentenyl phosphate + phosphate + H(+)
